stmn2a (ZFIN:ZDB-GENE-041010-85)
Organism: Danio rerio
Type: Gene Ontology causal activity model

Annotated activities:
- stmn2a acts causally upstream of or within nervous system development [PMID 20621975]